Glycerophospholipid metabolism in Plasmodium falciparum 3D7
Subsystem of iAM_Pf480, a genome-scale metabolic model of Plasmodium falciparum 3D7. It holds 10 reactions and 7 genes.
The model file names no subsystems; reactions are grouped by the subsystem or pathway that their identifiers have in BiGG, VMH, KEGG or MetaCyc, so a group may be only a fragment of its pathway.

1. Glycerophosphodiester phosphodiesterase (Glycerophosphocholine), EC 3.1.4.46, 3.1.4.2
   Sn-Glycero-3-phosphocholine + H2O -> Choline + Glycerol 3-phosphate + H+  (cytosol)
   Genes: GDPD [PF3D7_1406300]

2. Choline kinase, EC 2.7.1.32
   ATP + Choline -> ADP + Choline phosphate + H+  (cytosol)
   Genes: CK [PF3D7_1401800]

3. Choline phosphate cytididyltransferase, EC 2.7.7.15
   Choline phosphate + CTP + H+ -> CDPcholine + Diphosphate  (cytosol)
   Genes: CCT [PF3D7_1316600]

4. Glycerol 3 phosphate dehydrogenase  NAD, EC 1.1.1.8, 1.1.1.94
   Dihydroxyacetone phosphate + H+ + NADH <-> Glycerol 3-phosphate + NAD+  (cytosol)
   Genes: PF3D7_1216200

5. Glycerophosphodiester phosphodiesterase (Glycerophosphoethanolamine), EC 3.1.4.46, 3.1.4.2
   Sn-Glycero-3-phosphoethanolamine + H2O -> Ethanolamine + Glycerol 3-phosphate + H+  (cytosol)
   Genes: GDPD [PF3D7_1406300]

6. Ethanolamine kinase, EC 2.7.1.82
   ATP + Ethanolamine -> ADP + Ethanolamine phosphate + H+  (cytosol)
   Genes: EK [PF3D7_1124600]

7. Phosphoethanolamine cytidyltransferase, EC 2.7.7.14
   CTP + Ethanolamine phosphate + H+ -> CDPethanolamine + Diphosphate  (cytosol)
   Genes: ECT [PF3D7_1347700]

8. Glycerol-3-phosphate dehydrogenase (NAD), EC 1.1.1.8, 1.1.1.94
   Dihydroxyacetone phosphate + H+ + NADH <-> Glycerol 3-phosphate + NAD+  (chloroplast)
   Genes: G3PDH [PF3D7_1114800]

9. Serine decarboxylase, EC 4.1.1
   H+ + L-Serine -> CO2 + Ethanolamine  (cytosol)

10. Glycerophosphodiester phosphodiesterase (Glycerophosphoglycerol), EC 3.1.4.46
   Glycerophosphoglycerol + H2O -> Glycerol 3-phosphate + Glycerol + H+  (cytosol)
   Genes: GDPD [PF3D7_1406300]

Genes: GDPD, CCT, CK, PF3D7_1216200, G3PDH, EK, ECT